MNXR146622: (3R)-3-hydroxymyristoyl-[acyl-carrier protein]:UDP-3-O-[(3R)-3-hydroxymyristoyl]-alpha-D-glucosamine N-acetyltransferase

Reaction: UDP-3-O-[(3R)-3-hydroxytetradecanoyl]-alpha-D-glucosamine + (3R)-3-Hydroxytetradecanoyl-[acyl-carrier protein] = UDP-2-N,3-O-bis[(3R)-3-hydroxytetradecanoyl]-alpha-D-glucosamine + Acyl-carrier protein
Not balanced or not checked.
Compounds:
- UDP-3-O-[(3R)-3-hydroxytetradecanoyl]-alpha-D-glucosamine (MNXM1364403; chebi:71573), C29H50N3O18P2, charge -1, SMILES CCCCCCCCCCC[C@@H](O)CC(=O)O[C@@H]1[C@@H]([NH3+])[C@@H](OP(=O)([O-])OP(=O)([O-])OC[C@H]2O[C@@H](N3C=CC(=O)NC3=O)[C@H](O)[C@@H]2O)O[C@H](CO)[C@H]1O
- (3R)-3-Hydroxytetradecanoyl-[acyl-carrier protein] (MNXM728567; keggC:C04688), C14H27O2S*, charge 0, SMILES [*]SC(=O)C[C@H](O)CCCCCCCCCCC
- UDP-2-N,3-O-bis[(3R)-3-hydroxytetradecanoyl]-alpha-D-glucosamine (MNXM722355; chebi:78847), C43H75N3O20P2, charge -2, SMILES CCCCCCCCCCC[C@@H](O)CC(=O)N[C@H]1[C@@H](OP(=O)([O-])OP(=O)([O-])OC[C@H]2O[C@@H](N3C=CC(=O)NC3=O)[C@H](O)[C@@H]2O)O[C@H](CO)[C@@H](O)[C@@H]1OC(=O)C[C@H](O)CCCCCCCCCCC
- Acyl-carrier protein (MNXM740694; keggC:C00229), H4S*, charge 0, SMILES [H]S[*]([H])([H])[H]
EC numbers: 2.3.1.191 (UDP-3-O-(3-hydroxymyristoyl)glucosamine N-acyltransferase)

The same reaction in each source database:
- KEGG R04550 ((3R)-3-hydroxymyristoyl-[acyl-carrier protein]:UDP-3-O-[(3R)-3-hydroxymyristoyl]-alpha-D-glucosamine N-acetyltransferase): UDP-3-O-(3-hydroxytetradecanoyl)-D-glucosamine + (3R)-3-Hydroxytetradecanoyl-[acyl-carrier protein] <=> UDP-2,3-bis(3-hydroxytetradecanoyl)glucosamine + Acyl-carrier protein
